Ortholog: succinyl-CoA:(S)-malate CoA-transferase subunit B
KEGG ortholog K14472
Symbol: smtB
EC: 2.8.3.22

Reactions catalysed
* Succinyl-CoA + (S)-Malate <=> Succinate + L-Malyl-CoA (R00406)
* Succinyl-CoA + (S)-2-Methylmalate <=> Succinate + (3S)-Citramalyl-CoA (R03154)

Pathways
* C5-Branched dibasic acid metabolism (map00660)
* Carbon fixation pathways in prokaryotes (map00720)
* Metabolic pathways (map01100)
* Biosynthesis of secondary metabolites (map01110)
* Microbial metabolism in diverse environments (map01120)
* Carbon metabolism (map01200)

Modules
* 3-Hydroxypropionate bi-cycle (M00376)

Functional classification
* Enzymes > 2. Transferases > 2.8  Transferring sulfur-containing groups > 2.8.3  CoA-transferases > 2.8.3.22  succinyl-CoA---L-malate CoA-transferase

Cross-references
* COG: COG1804

References
* Friedmann S et al. Properties of succinyl-coenzyme A:L-malate coenzyme A transferase and its role in the autotrophic 3-hydroxypropionate cycle of Chloroflexus aurantiacus. J Bacteriol 188:2646-55 (2006) doi:10.1128/JB.188.7.2646-2655.2006
* Zarzycki J et al. Identifying the missing steps of the autotrophic 3-hydroxypropionate CO2 fixation cycle in Chloroflexus aurantiacus. Proc Natl Acad Sci U S A 106:21317-22 (2009) doi:10.1073/pnas.0908356106
